photosystem II
Rhea reaction RHEA:30247

Enzyme classification: EC 1.10.3.9, photosystem II
Equation: 2 plastoquinone-9 + 4 hnu + 2 H2O = 2 plastoquinol-9 + O2
Left side:
- 2 x plastoquinone-9: CHEBI:28377; formula C53H80O2, charge 0; SMILES CC(C)=CCC/C(C)=C/CC/C(C)=C/CC/C(C)=C/CC/C(C)=C/CC/C(C)=C/CC/C(C)=C/CC/C(C)=C/CC/C(C)=C/CC1=CC(=O)C(C)=C(C)C1=O
- 2 x H2O [water]: CHEBI:15377; formula H2O, charge 0; SMILES O
- 4 x hnu [photon]: CHEBI:30212
Right side:
- 2 x plastoquinol-9: CHEBI:28026; formula C53H82O2, charge 0; SMILES CC(C)=CCC/C(C)=C/CC/C(C)=C/CC/C(C)=C/CC/C(C)=C/CC/C(C)=C/CC/C(C)=C/CC/C(C)=C/CC/C(C)=C/Cc1cc(O)c(C)c(C)c1O
- O2 [dioxygen]: CHEBI:15379; formula O2, charge 0; SMILES O=O
Reaction SMILES (left to right): CC(C)=CCC/C(C)=C/CC/C(C)=C/CC/C(C)=C/CC/C(C)=C/CC/C(C)=C/CC/C(C)=C/CC/C(C)=C/CC/C(C)=C/CC1=CC(=O)C(C)=C(C)C1=O.CC(C)=CCC/C(C)=C/CC/C(C)=C/CC/C(C)=C/CC/C(C)=C/CC/C(C)=C/CC/C(C)=C/CC/C(C)=C/CC/C(C)=C/CC1=CC(=O)C(C)=C(C)C1=O.[H]O[H].[H]O[H]>>CC(C)=CCC/C(C)=C/CC/C(C)=C/CC/C(C)=C/CC/C(C)=C/CC/C(C)=C/CC/C(C)=C/CC/C(C)=C/CC/C(C)=C/CC1=CC(O)=C(C)C(C)=C1O.CC(C)=CCC/C(C)=C/CC/C(C)=C/CC/C(C)=C/CC/C(C)=C/CC/C(C)=C/CC/C(C)=C/CC/C(C)=C/CC/C(C)=C/CC1=CC(O)=C(C)C(C)=C1O.O=O
Status: approved, chemically balanced.
Gene Ontology function: GO:0010242 oxygen evolving activity
Specific form of: 2 a plastoquinone + 4 hnu + 2 H2O = 2 a plastoquinol + O2 (RHEA:36359)

Literature: PMID:849432, PMID:19219048
